Compound: D-Idose
KEGG compound C06466
Also called: D-ido-Hexose

Properties:
Formula: C6H12O6
Exact mass: 180.0634
Mol weight: 180.1559

Classification:
Compounds with biological roles > Carbohydrates > Monosaccharides > Aldoses

Cross-references:
CAS: 5978-95-0
PubChem: 8698
ChEBI: 28014
PDB-CCD: ZCD[PDBj]
3DMET: B05199
NIKKAJI: J223.921C
